Drug: Dabigatran (USAN/INN)
KEGG drug D09707

Properties:
- Formula: C25H25N7O3
- Exact mass: 471.2019
- Mol weight: 471.51

Efficacy:
- Anticoagulant, Thrombin inhibitor

Targets:
- F2a

Pathways of the targets:
- Complement and coagulation cascades (hsa04610)
- Platelet activation (hsa04611)

Metabolism:
- Transporter: ABCB1

Class:
- Blood modifier agent
- DG01950  Antithrombotic agent
- DG01511  Thrombin inhibitor
- DG03320  Direct oral anticoagulant (DOAC)
- Transporter substrate
- DG01665  ABCB1 substrate

Classification:
- Drug groups > Blood modifier agent > DG01950  Antithrombotic agent > DG01511  Thrombin inhibitor > DG00164  Dabigatran
- Drug groups > Blood modifier agent > DG01950  Antithrombotic agent > DG03320  Direct oral anticoagulant (DOAC) > DG00164  Dabigatran
- Drug groups > Transporter substrate > DG01665  ABCB1 substrate > DG00164  Dabigatran
- Target-based classification of drugs > Peptidases and inhibitors > Serine peptidases > Chymotrypsin family > F2a
- Drug metabolizing enzymes and transporters [br08309.html] > Drug transporters
- Prodrugs [br08324.html]

Comment:
- Deep vein thrombosis after surgery, venous thromboembolic events, stroke prevention in atrial fibrillation
- Same as: C21556
- Chemical structure group: DG00164
- Product (DG00164): D07082<JP/US>

Cross-references:
- CAS: 211914-51-1
- PubChem: 124490447
- ChEBI: 70752
- PDB-CCD: 4CC[PDBj]
- LigandBox: D09707
